# NrdR regulon

Organism: Petrotoga mobilis SJ95
Source: RegPrecise 3
Regulator type: Transcription factor
Regulation mode: repressor
Size: 3 genes in 2 operons
Method: comparative genomics reconstruction; positions are relative to the first gene's start codon

Regulated operons:
- nrdJ. Sites: TTTCAATATATTGTCG at -63 (score 4.6); GTACAATATATTGATT at -32 (score 4.9). Genes: nrdJ (Pmob_1872): B12-dependent ribonucleotide reductase (EC 1.17.4.1).
- nrdD-nrdX. Sites: ATACAATATACAGTGG at -94 (score 4.6); ACACAATAAATTGAGT at -62 (score 5). Genes: nrdD (Pmob_0978): Anaerobic ribonucleoside-triphosphate reductase (EC 1.17.4.2); nrdX (Pmob_0979): Anaerobic ribonucleoside-triphosphate reductase-activating protein.

Biological process: Deoxyribonucleotide biosynthesis
Effector: Deoxyribonucleotides
Regulator family: NrdR
Regulator locus tag: Pmob_0157
Regulog: NrdR - Thermotogales
